Poly(sialoside) (cpd12069) in ModelSEED biochemistry

formula C10H13NO8R3, charge -1, mass 295.0

Synonyms: alpha-2,8-Linked polymer of sialic acid

KEGG C04466

Consumed in:
- Acetyl-CoA + Poly(sialoside) <=> CoA + Polysialic acid acetylated at O-7 (rxn39467)
- Acetyl-CoA + Poly(sialoside) <=> CoA + Polysialic acid acetylated at O-9 (rxn39798)